Automatic matches of the figure's words to Homo sapiens gene names (unchecked): TNF, PTEN, TLR4, RICTOR, PDK1, TSC2, TSC1, RHEB, EIF4E, HIF1A, HK2, LDHA, FASN, PDC

Caption: PI3K/Akt/mTOR pathway dysregulation by the IR/MASH oncogenic microenvironment fuels HCC metabolic reprogramming. In hepatocellular carcinoma (HCC) cells, the insulin resistance (IR) and Metabolic Dysfunction-Associated Steatohepatitis (MASH) microenvironment—characterized by hyperinsulinemia, inflammatory cytokines (TNF-α, IL-6), saturated fatty acids (SFAs), and reactive oxygen species (ROS)—dysregulates PI3K/Akt/mTOR signaling. This occurs via mechanisms including impaired IRS signaling and ROS-mediated PTEN inactivation. These events promote hyperactivation of Akt (by PDK1 and mTORC2) and subsequently mTORC1. Activated mTORC1 drives metabolic reprogramming towards enhanced glycolysis (via HIF-1α) and de novo lipogenesis (via SREBP1c), fueling HCC progression and shaping the tumor microenvironment. Phosphorylation is denoted by (P)
Paper: The PI3K/Akt/mTOR Pathway: Immuno-Metabolic Orchestration in IR/MASH-Associated Hepatocellular Carcinoma. Jian Zhao, et al. Int J Biol Sci. 2025;21(14). PMC12594554, F1
Pathway figure: PI3K/Akt/mTOR pathway dysregulation by the IR/MASH oncogenic microenvironment fuels HCC metabolic reprogramming
